RHEA:16369: D-lactate dehydrogenase

Enzyme classification: EC 1.1.1.28, D-lactate dehydrogenase
Equation: (R)-lactate + NAD(+) = pyruvate + NADH + H(+)
Participants:
- (R)-lactate: CHEBI:16004; formula C3H5O3, charge -1; SMILES C[C@@H](O)C(=O)[O-]
- NAD(+) [NAD(1−)]: CHEBI:57540; formula C21H26N7O14P2, charge -1; SMILES NC(=O)c1ccc[n+]([C@@H]2O[C@H](COP(=O)([O-])OP(=O)([O-])OC[C@H]3O[C@@H](n4cnc5c(N)ncnc54)[C@H](O)[C@@H]3O)[C@@H](O)[C@H]2O)c1
- pyruvate: CHEBI:15361; formula C3H3O3, charge -1; SMILES CC(=O)C(=O)[O-]
- NADH [NADH(2−)]: CHEBI:57945; formula C21H27N7O14P2, charge -2; SMILES NC(=O)C1=CN([C@@H]2O[C@H](COP(=O)([O-])OP(=O)([O-])OC[C@H]3O[C@@H](n4cnc5c(N)ncnc54)[C@H](O)[C@@H]3O)[C@@H](O)[C@H]2O)C=CC1
- H(+) [hydron]: CHEBI:15378; formula H, charge 1; SMILES [H+]
Reaction SMILES (left to right): C[C@@H](O)C(=O)[O-].NC(=O)C1=CC=C[N+]([C@@H]2O[C@H](COP(=O)([O-])OP(=O)([O-])OC[C@H]3O[C@@H](N4C=NC5=C4N=CN=C5N)[C@H](O)[C@@H]3O)[C@@H](O)[C@H]2O)=C1>>CC(=O)C(=O)[O-].NC(=O)C1=CN([C@@H]2O[C@H](COP(=O)([O-])OP(=O)([O-])OC[C@H]3O[C@@H](N4C=NC5=C4N=CN=C5N)[C@H](O)[C@@H]3O)[C@@H](O)[C@H]2O)C=CC1.[H+]
Status: approved, chemically balanced.
Gene Ontology function: GO:0008720 D-lactate dehydrogenase (NAD+) activity
Cross-references: EcoCyc DLACTDEHYDROGNAD-RXN; MetaCyc DLACTDEHYDROGNAD-RXN; KEGG R00704
Specific form of: a secondary alcohol + NAD(+) = a ketone + NADH + H(+) (RHEA:10740); (R)-lactate + A = pyruvate + AH2 (RHEA:15089); a (2R)-2-hydroxycarboxylate + NAD(+) = a 2-oxocarboxylate + NADH + H(+) (RHEA:35643)

Enzymes curated in Swiss-Prot (23 proteins, 23 organisms):
- Enterococcus faecium (Streptococcus faecium): vanH, D-specific alpha-keto acid dehydrogenase (Q05709; physiological direction right-to-left; experimental; PMID:1931965, PMID:9605319)
- Escherichia coli (strain K12): ldhA, D-lactate dehydrogenase (P52643; physiological direction right-to-left; experimental; PMID:4297265)
- Pediococcus acidilactici: ldhD, D-lactate/D-glycerate dehydrogenase (Q59642; experimental; PMID:7539419)
- Vitis vinifera (Grape): 2KGR, Glyoxylate/hydroxypyruvate/pyruvate reductase 2KGR (A5CAL1; physiological direction right-to-left; experimental; PMID:31488549)
- Dictyostelium discoideum (Social amoeba): ldhA, Putative D-lactate dehydrogenase (Q54UF7)
- Lactiplantibacillus pentosus (Lactobacillus pentosus): D-lactate dehydrogenase (P26298)
- Lactiplantibacillus plantarum (strain ATCC BAA-793 / NCIMB 8826 / WCFS1) (Lactobacillus plantarum): ldhD, D-lactate dehydrogenase (Q88VJ2)
- Lactobacillus delbrueckii subsp. bulgaricus (strain ATCC 11842 / DSM 20081 / BCRC 10696 / JCM 1002 / NBRC 13953 / NCIMB 11778 / NCTC 12712 / WDCM 00102 / Lb 14): ldhA, D-lactate dehydrogenase (P26297)
- Lactobacillus helveticus (Lactobacillus suntoryeus): D-lactate dehydrogenase (P30901)
- Leuconostoc mesenteroides subsp. cremoris: D-lactate dehydrogenase (P51011)
- Staphylococcus aureus: ldhD, D-lactate dehydrogenase (P72357)
- Staphylococcus aureus (strain COL): ldhD, D-lactate dehydrogenase (Q5HD29)
- Staphylococcus aureus (strain MRSA252): ldhD, D-lactate dehydrogenase (Q6GDS2)
- Staphylococcus aureus (strain MSSA476): ldhD, D-lactate dehydrogenase (Q6G6F1)
- Staphylococcus aureus (strain MW2): ldhD, D-lactate dehydrogenase (Q8NUT2)
- Staphylococcus aureus (strain Mu50 / ATCC 700699): ldhD, D-lactate dehydrogenase (P63940)
- Staphylococcus aureus (strain N315): ldhD, D-lactate dehydrogenase (P99116)
- Staphylococcus epidermidis (strain ATCC 12228 / FDA PCI 1200): ldhD, D-lactate dehydrogenase (Q8CN22)
- Staphylococcus epidermidis (strain ATCC 35984 / DSM 28319 / BCRC 17069 / CCUG 31568 / BM 3577 / RP62A): ldhD, D-lactate dehydrogenase (Q5HLA0)
- Streptococcus agalactiae serotype III (strain NEM316): ldhD, D-lactate dehydrogenase (Q8E6A9)
- Streptococcus agalactiae serotype V (strain ATCC BAA-611 / 2603 V/R): ldhD, D-lactate dehydrogenase (Q8E0N5)
- Streptococcus pyogenes serotype M1: ldhD, D-lactate dehydrogenase (Q99ZM2)
- Treponema pallidum (strain DSM 117211 / Nichols): ldhD, D-lactate dehydrogenase (O83080)

Literature: PMID:25401076, PMID:13815938, PMID:4297265, PMID:1931965, PMID:31488549
